Promestriene (INN)
KEGG drug D07221
Also called: Colpotrophine (TN)

Properties
* Formula: C22H32O2
* Exact mass: 328.2402
* Mol weight: 328.4883

Efficacy
* Menstruation disorder agent, Estrogen receptor agonist

Targets
* NR3A (ESR)

Pathways of the targets
* Estrogen signaling pathway (hsa04915)

Class
* Hormonal agent
* DG01986  Estrogen
* DG01584  Estrogen receptor agonist

Classification
* Anatomical Therapeutic Chemical (ATC) classification > G GENITO URINARY SYSTEM AND SEX HORMONES > G03 SEX HORMONES AND MODULATORS OF THE GENITAL SYSTEM > G03C ESTROGENS > G03CA Natural and semisynthetic estrogens, plain > G03CA09 Promestriene
* Drug groups > Hormonal agent > DG01986  Estrogen
* Drug groups > Hormonal agent > DG01584  Estrogen receptor agonist
* Target-based classification of drugs > Nuclear receptors > Estrogen like receptors > Estrogen receptor > NR3A (ESR)

Comment
* Estrogen
* ATC code: G03CA09

Cross-references
* CAS: 39219-28-8
* PubChem: 51091559
* LigandBox: D07221
* NIKKAJI: J15.809G
